Text mining of the figure suggests these Homo sapiens genes: SNRK, KSR1, CRTC2, MAP2, HDAC5, HNF4A, TSC2, PFKFB3, IRS1

Caption: LKB1 in complex with its two regulatory subunits STRAD and Mo25 directly phosphorylates and activates a family of 14 AMPK-related kinases. These kinases in turn directly phosphorylate a number of downstream substrates to mediate effects on cell polarity, metabolism, and growth control. All well-established substrates of AMPK and its related family members are shown, and those for which further in vivo data is needed are shown with a question mark. It is important to note that many of the known substrates are expressed in a tissue-specific manner and may not explain ubiquitous effects of LKB1 and its downstream kinases in all cell types. Bottom: The sequences flanking the best-characterized phosphorylation site in each substrate with those residues selected for from in vitro peptide library and alanaine scanning peptide mutagenesis studies highlighted. Importantly, to date there is no substantive mutational data from human tumors to specifically support any of the downstream kinases, including the two AMPK catalytic genes, as being a particularly critical target of LKB1 in tumor suppression. One confounding issue with the lack of mutations found in these downstream kinases is that there is a great deal of redundancy among them, suggesting that loss of any one of them may be compensated for by other family members, unlike the case for LKB1 for which no other specific kinase has been shown to compensate in vivo.
Paper: The LKB1-AMPK pathway: metabolism and growth control in tumor suppression. David B. Shackelford, et al. Nat Rev Cancer. ;9(8):563-575. PMC2756045, F2
Pathway figure: LKB1-AMPK pathway: metabolism and growth control in tumor suppression
